# (+)-(S)-Carvone
KEGG compound C11383
Also called: Carvol; (+)-Carvone; Carvone

[Properties]
  Formula: C10H14O
  Exact mass: 150.1045
  Mol weight: 150.22

[Reactions]
  (+)-trans-Carveol + NAD+ <=> (+)-(S)-Carvone + NADH + H+ (R06117, EC 1.1.1.275)
  (+)-(S)-Carvone + Reduced acceptor <=> (1R,4S)-Iso-dihydrocarvone + Acceptor (R06372, EC 1.3.99.25)
  (4S,6S)-cis-Carveol <=> (+)-(S)-Carvone (R06375)

[Pathways]
  Monoterpenoid biosynthesis (map00902)
  Limonene and pinene degradation (map00903)
  Microbial metabolism in diverse environments (map01120)

[Classification]
  Lipids > PR  Prenol lipids > PR01 Isoprenoids > PR0102 C10 isoprenoids (monoterpenes) > PR010209 Menthane monoterpenoids
  Phytochemical compounds > Terpenoids > Monoterpenoids (C10) > Cyclic monoterpenes
  Secondary metabolites in pathway maps [br08011.html] > Biosynthetic pathways and modules of secondary metabolites

[Cross-references]
  CAS: 2244-16-8
  PubChem: 13557
  ChEBI: 15399
  KNApSAcK: C00010891
  PDB-CCD: 0WU[PDBj]
  J-GLOBAL: J9.490K
